Occurrence, renal ischemia
Key event 1105, AOP-Wiki

Level of organisation: Tissue
Component: process ischemia (D007511), object kidney (UBERON:0002113), action occurrence
Upstream events: Decreased, Prostaglandin F2alpha concentration, plasma
Downstream events: Increase, Oxidative Stress

Part of:
- Cyclooxygenase 1 (COX1) inhibition leading to renal failure and mortality (AOP 177, as key event)